Cell type: Primary endosperm cell, seed
Species: Arabidopsis_thaliana
Database: GreenCells
Tissue: seed

Published markers (1):
- AT1G49770: RGE1; PCMDB
